A human disease entry

Genes
  HEXB (hexosaminidase subunit beta)

Pathways
  Glycosaminoglycan degradation (hsa00531)
  Other glycan degradation (hsa00511)
  Lysosome (hsa04142)

Networks
  Sphingolipid degradation (nt06014)

This disease is Sandhoff disease.
KEGG disease H02017
Also called: GM2 gangliosidoses type II
Category: Inherited metabolic disorder, Lysosomal disease

Sandhoff disease is an autosomal recessive lysosomal storage disorder caused by mutations in HEXB that encodes beta-hexosaminidase subunit beta. Sandhoff disease is characterized by combined deficiency of hexosaminidase A (HexA) and hexosaminidase B (HexB) activities. GM2 ganglioside cannot be hydrolyzed and therefore accumulates primarily in neuronal tissues. This results in progressive neurologic degeneration. The severe form is characterized by an early age of onset and a rapidly progressive clinical course leading to death in early childhood, whereas the juvenile and adult forms start later and generally manifest a less severe course.

Parent group
  GM2 gangliosidoses
  Gangliosidosis
  Sphingolipidosis
  Lysosomal storage disease

Classification
  Human diseases in ICD-11 classification > 05 Endocrine, nutritional or metabolic diseases > Metabolic disorders > Inborn errors of metabolism > 5C56  Lysosomal diseases
  Pathway-based classification of diseases > Lipid/glycolipid metabolism > nt06014  Sphingolipid degradation

Cross-references
  ICD-11: 5C56.00
  MeSH: D012497
  OMIM: 268800

References
  Bolhuis PA et al. Molecular basis of an adult form of Sandhoff disease: substitution of glutamine for arginine at position 505 of the beta-chain of beta-hexosaminidase results in  a labile enzyme. Biochim Biophys Acta 1182:142-6 (1993) PMID:8357844
  Zampieri S et al. Molecular and functional analysis of the HEXB gene in Italian patients affected with Sandhoff disease: identification of six novel alleles. Neurogenetics 10:49-58 (2009) doi:10.1007/s10048-008-0145-1
  Gort L et al. GM2 gangliosidoses in Spain: analysis of the HEXA and HEXB genes in 34 Tay-Sachs and 14 Sandhoff patients. Gene 506:25-30 (2012) doi:10.1016/j.gene.2012.06.080
